Organism: Photorhabdus laumondii subsp. laumondii (strain DSM 15139 / CIP 105565 / TT01) (Photorhabdus luminescens subsp. laumondii)

Sub-pathway: heme O from protoheme
Step 1 of 1: Protoheme IX farnesyltransferase, gene cyoE (plu3879), UniProt Q7N0K3, EC 2.5.1.141
  heme b + (2E,6E)-farnesyl diphosphate + H2O = Fe(II)-heme o + diphosphate [RHEA:28070]
  Location: Cell inner membrane; Multi-pass membrane protein
  Evidence for the pathway: by sequence model

Pathway: heme O biosynthesis (porphyrin-containing compound metabolism) in Photorhabdus laumondii subsp. laumondii (strain DSM 15139 / CIP 105565 / TT01) (Photorhabdus luminescens subsp. laumondii).
